Organism: Bos taurus (Bovine)

Sub-pathway: pyruvate from L-alanine
Step 1 of 1: Alanine aminotransferase 1, gene GPT, UniProt A4IFH5, EC 2.6.1.2
  L-alanine + 2-oxoglutarate = pyruvate + L-glutamate [RHEA:19453]
  Cofactors: pyridoxal 5'-phosphate
  Location: Cytoplasm
  Evidence for the pathway: by similarity

Pathway: L-alanine degradation via transaminase pathway (amino-acid degradation) in Bos taurus (Bovine).
